Organism: Deinococcus geothermalis (strain DSM 11300 / CIP 105573 / AG-3a)

Sub-pathway: heme O from protoheme
Step 1 of 1: Protoheme IX farnesyltransferase, gene ctaB (Dgeo_0408), UniProt Q1J1C3, EC 2.5.1.141
  heme b + (2E,6E)-farnesyl diphosphate + H2O = Fe(II)-heme o + diphosphate [RHEA:28070]
  Location: Cell membrane; Multi-pass membrane protein
  Evidence for the pathway: by sequence model

Pathway: heme O biosynthesis (porphyrin-containing compound metabolism) in Deinococcus geothermalis (strain DSM 11300 / CIP 105573 / AG-3a).
